Target: INO80E
Organism: Homo sapiens
Identifier: Q8NBZ0
Protein name: INO80 complex subunit E

Regulation collected from pathway and interaction resources:
- Signalling regulators without a cited paper, each acts on INO80E: CDK2 [PhosphoSite, iPTMnet]
- Phosphorylation at Ser154 by CDK2 [PhosphoSite]
- Binding partners, no direction known: ACTL6A [HINT, SPIKE; PMID 16230350, 18922472, 21303910, 17145710]; ACTR8 [HINT, SPIKE; PMID 16230350, 18922472, 21303910, 33961781, 17145710]; GEM [HuRI, IntAct; PMID 25416956, 32296183]; INO80 [HINT, SPIKE; PMID 16230350, 18922472, 21303910, 33961781, 17145710]; INO80B [HINT, SPIKE; PMID 16230350, 18922472, 21303910, 33961781, 17145710]; MCRS1 [HINT, HuRI, IntAct, SPIKE; PMID 16230350, 18922472, 21303910, 33961781, 32296183, 17145710]; RUVBL1 [HINT, SPIKE; PMID 16230350, 18922472, 21303910, 27939641, 33961781, 17145710]; RUVBL2 [HINT, SPIKE; PMID 16230350, 18922472, 21303910, 33961781, 17145710]; SDCBP [HuRI, IntAct; PMID 25416956, 32296183]; UCHL5 [HINT, IntAct; PMID 18922472, 19615732, 21303910, 33961781]

Intercellular roles and location: intracellular